MNXR196960: beta-dihydromenaquinone-9 omega-hydroxylase

Reaction: omega-hydroxy-beta-dihydromenaquinone-9 (MNXM1368601) + 2 an oxidized ferredoxin [iron-sulfur] cluster (MNXM178) + H2O (WATER) = beta-dihydromenaquinone-9 (MNXM1370048) + 2 a reduced ferredoxin [iron-sulfur] cluster (MNXM169) + 2 H(+) (MNXM1) + O2 (MNXM735438)
Mass and charge balanced.
Compounds:
- omega-hydroxy-beta-dihydromenaquinone-9 (MNXM1368601; chebi:140189), C56H82O3, charge 0, SMILES CC1=C(C/C=C(\C)CCCC(C)CC/C=C(\C)CC/C=C(\C)CC/C=C(\C)CC/C=C(\C)CC/C=C(\C)CC/C=C(\C)CC/C=C(\C)CO)C(=O)C2=C(C=CC=C2)C1=O
- an oxidized ferredoxin [iron-sulfur] cluster (MNXM178; metacycM:Oxidized-ferredoxins), Fe2S2*8, charge 2, SMILES [*][*][Fe+3]1([*][*])[S-2][Fe+3]([*][*])([*][*])[S-2]1
- H2O (WATER; mnx:WATER), H2O, charge 0, SMILES [H]O[H]
- beta-dihydromenaquinone-9 (MNXM1370048; chebi:134607), C56H82O2, charge 0, SMILES CC(C)=CCC/C(C)=C/CC/C(C)=C/CC/C(C)=C/CC/C(C)=C/CC/C(C)=C/CC/C(C)=C/CCC(C)CCC/C(C)=C/CC1=C(C)C(=O)C2=C(C=CC=C2)C1=O
- a reduced ferredoxin [iron-sulfur] cluster (MNXM169; metacycM:Reduced-ferredoxins), Fe2S2*8, charge 1, SMILES [*][*][Fe+2]1([*][*])[S-2][Fe+3]([*][*])([*][*])[S-2]1
- H(+) (MNXM1; mnx:PROTON), H, charge 1, SMILES [H+]
- O2 (MNXM735438; chebi:15379), O2, charge 0, SMILES O=O
EC numbers: 1.14.15.27 (beta-dihydromenaquinone-9 omega-hydroxylase)

The same reaction in each source database:
- MetaCyc RXN-16853: beta-dihydromenaquinone-9 + 2 a reduced ferredoxin [iron-sulfur] cluster + dioxygen + 2 H+ => omega-hydroxy-beta-dihydromenaquinone-9 + H2O + 2 an oxidized ferredoxin [iron-sulfur] cluster
